Curated chemical-gene interactions, Comparative Toxicogenomics Database
Organism: Bos taurus

Interactions in context:
- the compound inhibits the reaction [[Potassium Dichromate co-treated with Adenosine Triphosphate] results in increased phosphorylation of ALB protein] (PMID 16335795)
- the compound inhibits the reaction [Copper binds to and results in increased activity of SOD1 protein] (PMID 17070914)

Compound: Edetic Acid (MeSH D004492)
